Fustin (cpd00991) in ModelSEED biochemistry

formula C15H12O6, charge 0, mass 288.0; SMILES O=C1c2ccc(O)cc2O[C@H](c2ccc(O)c(O)c2)[C@H]1O; InChIKey FNUPUYFWZXZMIE-LSDHHAIUSA-N

Synonyms: 2,3-Dihydrofisetin

KEGG C01378

Formed in:
- O2 + 2-Oxoglutarate + Butin => CO2 + Succinate + Fustin (rxn07787, EC 1.14.11.9)
- NADP + Fisetinin-3,4-diol <=> NADPH + H+ + Fustin (rxn07789, EC 1.1.1.219)
- Fisetinin-3,4-diol => 2 H+ + Fustin (rxn07791)
- NADPH + O2 + H+ + Garbanzol => H2O + NADP + Fustin (rxn07822, EC 1.14.13.21)